Organism: Xenoacremonium sinensis (Endophyte fungus)

Member: Alpha/beta hydrolase xenA, gene xenA, UniProt A0A7L9F0X4, EC 3.7.1.-
  Function: Alpha/beta hydrolase; part of the gene cluster that mediates the biosynthesis of xenoacremones such as xenoacremone A, a compound that shows inhibitory activity toward the PI3K/AKT signaling pathway and which has the ability to induce apoptosis of A549 lung cancer cells (PubMed:34900544). Within the pathway, cooperation of the hybrid PKS-NRPS xenE and the trans-acting enoyl reductase xenG is responsible for the formation of the reduced tyrosine-nonaketide derivative (PubMed:34900544). The alpha/beta hydrolase xenA then accelerates intramolecular nucleophilic attack to give a pyrrolidone derivative (PubMed:34900544). Subsequently, three enzymes, xenF, xenD, and xenC, coordinately participate in the conversion to xenoacremone B (PubMed:34900544). XenF catalyzes sigmatropic rearrangement to form an A-ring, which leads to an unusual intermediate with a hexane ring, which is required for the formation of the tricarbocyclic product (PubMed:34900544). Epoxidation catalyzed by xenD and the formation of the paracyclophane ether catalyzed by xenC initiate a spontaneous intramolecular Diels-Alder (IMDA) reaction to yield xenoacremone B (PubMed:34900544). Spontaneous hydration of xenoacremone B leads to the formation of xenoacremone A, which undergoes subsequent methylation to afford xenoacremone C (PubMed:34900544).
  Evidence for the pathway: experimental (PMID:34900544)
Member: Cyclic ether formation enzyme xenC, gene xenC, UniProt A0A7L9EZ67, EC 5.-.-.-
  Location: Membrane; Multi-pass membrane protein
  Function: Cyclic ether formation enzyme; part of the gene cluster that mediates the biosynthesis of xenoacremones such as xenoacremone A, a compound that shows inhibitory activity toward the PI3K/AKT signaling pathway and which has the ability to induce apoptosis of A549 lung cancer cells (PubMed:34900544). Within the pathway, cooperation of the hybrid PKS-NRPS xenE and the trans-acting enoyl reductase xenG is responsible for the formation of the reduced tyrosine-nonaketide derivative (PubMed:34900544). The alpha/beta hydrolase xenA then accelerates intramolecular nucleophilic attack to give a pyrrolidone derivative (PubMed:34900544). Subsequently, three enzymes, xenF, xenD, and xenC, coordinately participate in the conversion to xenoacremone B (PubMed:34900544). XenF catalyzes sigmatropic rearrangement to form an A-ring, which leads to an unusual intermediate with a hexane ring, which is required for the formation of the tricarbocyclic product (PubMed:34900544). Epoxidation catalyzed by xenD and the formation of the paracyclophane ether catalyzed by xenC initiate a spontaneous intramolecular Diels-Alder (IMDA) reaction to yield xenoacremone B (PubMed:34900544). Spontaneous hydration of xenoacremone B leads to the formation of xenoacremone A, which undergoes subsequent methylation to afford xenoacremone C (PubMed:34900544).
  Evidence for the pathway: experimental (PMID:34900544)
Member: Epoxidase xenD, gene xenD, UniProt A0A7L9EYL3, EC 1.14.-.-
  Location: Membrane; Multi-pass membrane protein
  Function: Epoxidase, part of the gene cluster that mediates the biosynthesis of xenoacremones such as xenoacremone A, a compound that shows inhibitory activity toward the PI3K/AKT signaling pathway and which has the ability to induce apoptosis of A549 lung cancer cells (PubMed:34900544). Within the pathway, cooperation of the hybrid PKS-NRPS xenE and the trans-acting enoyl reductase xenG is responsible for the formation of the reduced tyrosine-nonaketide derivative (PubMed:34900544). The alpha/beta hydrolase xenA then accelerates intramolecular nucleophilic attack to give a pyrrolidone derivative (PubMed:34900544). Subsequently, three enzymes, xenF, xenD, and xenC, coordinately participate in the conversion to xenoacremone B (PubMed:34900544). XenF catalyzes sigmatropic rearrangement to form an A-ring, which leads to an unusual intermediate with a hexane ring, which is required for the formation of the tricarbocyclic product (PubMed:34900544). Epoxidation catalyzed by xenD and the formation of the paracyclophane ether catalyzed by xenC initiate a spontaneous intramolecular Diels-Alder (IMDA) reaction to yield xenoacremone B (PubMed:34900544). Spontaneous hydration of xenoacremone B leads to the formation of xenoacremone A, which undergoes subsequent methylation to afford xenoacremone C (PubMed:34900544).
  Evidence for the pathway: experimental (PMID:34900544)
Member: Hybrid PKS-NRPS synthetase xenE, gene xenE, UniProt A0A7L9EYL1, EC 2.3.1.-, 6.3.2.-
  Function: Hybrid PKS-NRPS synthetase; part of the gene cluster that mediates the biosynthesis of xenoacremones such as xenoacremone A, a compound that shows inhibitory activity toward the PI3K/AKT signaling pathway and which has the ability to induce apoptosis of A549 lung cancer cells (PubMed:34900544). Within the pathway, cooperation of the hybrid PKS-NRPS xenE and the trans-acting enoyl reductase xenG is responsible for the formation of the reduced tyrosine-nonaketide derivative (PubMed:34900544). The PKS module of xenE acted in combination with the trans-acting enoyl reductase xenG to produce a double-methylated nonaketide attached to the ACP domain (PubMed:34900544). In parallel, the adenylation (A) domain of the NRPS module activated L-tyrosine, which was then transferred to the ACP domain (PubMed:34900544). The condensation (C) domain subsequently linked this group to the polyketide chain, forming an enzyme-bound amide (PubMed:34900544). Reductive release by the C-terminal R domain afforded the aldehyde derivative (PubMed:34900544). The alpha/beta hydrolase xenA then accelerates intramolecular nucleophilic attack to give a pyrrolidone derivative (PubMed:34900544). Subsequently, three enzymes, xenF, xenD, and xenC, coordinately participate in the conversion to xenoacremone B (PubMed:34900544). XenF catalyzes sigmatropic rearrangement to form an A-ring, which leads to an unusual intermediate with a hexane ring, which is required for the formation of the tricarbocyclic product (PubMed:34900544). Epoxidation catalyzed by xenD and the formation of the paracyclophane ether catalyzed by xenC initiate a spontaneous intramolecular Diels-Alder (IMDA) reaction to yield xenoacremone B (PubMed:34900544). Spontaneous hydration of xenoacremone B leads to the formation of xenoacremone A, which undergoes subsequent methylation to afford xenoacremone C (PubMed:34900544).
  Evidence for the pathway: experimental (PMID:34900544)
Member: Hexane cyclase xenF, gene xenF, UniProt A0A7L9EYL9, EC 5.5.1.-
  Function: Hexane cyclase; part of the gene cluster that mediates the biosynthesis of xenoacremones such as xenoacremone A, a compound that shows inhibitory activity toward the PI3K/AKT signaling pathway and which has the ability to induce apoptosis of A549 lung cancer cells (PubMed:34900544). Within the pathway, cooperation of the hybrid PKS-NRPS xenE and the trans-acting enoyl reductase xenG is responsible for the formation of the reduced tyrosine-nonaketide derivative (PubMed:34900544). The alpha/beta hydrolase xenA then accelerates intramolecular nucleophilic attack to give a pyrrolidone derivative (PubMed:34900544). Subsequently, three enzymes, xenF, xenD, and xenC, coordinately participate in the conversion to xenoacremone B (PubMed:34900544). XenF catalyzes sigmatropic rearrangement to form an A-ring, which leads to an unusual intermediate with a hexane ring, which is required for the formation of the tricarbocyclic product (PubMed:34900544). Epoxidation catalyzed by xenD and the formation of the paracyclophane ether catalyzed by xenC initiate a spontaneous intramolecular Diels-Alder (IMDA) reaction to yield xenoacremone B (PubMed:34900544). Spontaneous hydration of xenoacremone B leads to the formation of xenoacremone A, which undergoes subsequent methylation to afford xenoacremone C (PubMed:34900544).
  Evidence for the pathway: experimental (PMID:34900544)
Member: Trans-enoyl reductase xenG, gene xenG, UniProt A0A7L9EZZ4, EC 1.-.-.-
  Function: Trans-enoyl reductase; part of the gene cluster that mediates the biosynthesis of xenoacremones such as xenoacremone A, a compound that shows inhibitory activity toward the PI3K/AKT signaling pathway and which has the ability to induce apoptosis of A549 lung cancer cells (PubMed:34900544). Within the pathway, cooperation of the hybrid PKS-NRPS xenE and the trans-acting enoyl reductase xenG is responsible for the formation of the reduced tyrosine-nonaketide derivative (PubMed:34900544). The alpha/beta hydrolase xenA then accelerates intramolecular nucleophilic attack to give a pyrrolidone derivative (PubMed:34900544). Subsequently, three enzymes, xenF, xenD, and xenC, coordinately participate in the conversion to xenoacremone B (PubMed:34900544). XenF catalyzes sigmatropic rearrangement to form an A-ring, which leads to an unusual intermediate with a hexane ring, which is required for the formation of the tricarbocyclic product (PubMed:34900544). Epoxidation catalyzed by xenD and the formation of the paracyclophane ether catalyzed by xenC initiate a spontaneous intramolecular Diels-Alder (IMDA) reaction to yield xenoacremone B (PubMed:34900544). Spontaneous hydration of xenoacremone B leads to the formation of xenoacremone A, which undergoes subsequent methylation to afford xenoacremone C (PubMed:34900544).
  Evidence for the pathway: experimental (PMID:34900544)

Pathway: Mycotoxin biosynthesis in Xenoacremonium sinensis (Endophyte fungus).
